CLCA4: pathway-derived functional interactions
Reactome functional interaction network. Organism: Homo sapiens.

CLCA4 acts on [activation] ANO1, ANO10, ANO2, ANO3, ANO4, ANO5, ANO6, ANO7, ANO8, ANO9, BEST1, TTYH3.